Organism: Homo sapiens

Ligands in cell-cell communication lists:
1. ICAM1 (Intercellular adhesion molecule 1): listed by Baccin 2019 (via LIANA), CellChatDB (via LIANA), CellChatDB v2, Cellinker (via LIANA), LIANA consensus, OmniPath ligrecextra; ICAM signalling; cell-cell contact; KEGG: hsa04514; PMID 10940895, 14507735, 23602662, 23418628
2. ICAM2 (Intercellular adhesion molecule 2): listed by Baccin 2019 (via LIANA), CellChatDB (via LIANA), CellChatDB v2, Cellinker (via LIANA), LIANA consensus, OmniPath ligrecextra; ICAM signalling; cell-cell contact; KEGG: hsa04514; PMID 15023143, 10427988
3. F11R (Junctional adhesion molecule A): listed by CellChatDB (via LIANA), CellChatDB v2, Cellinker (via LIANA), LIANA consensus; JAM signalling; cell-cell contact; PMID 11812992
4. CD226 (CD226 antigen): listed by Baccin 2019 (via LIANA)
5. ESM1 (Endothelial cell-specific molecule 1): listed by Baccin 2019 (via LIANA)
6. ICAM5 (Intercellular adhesion molecule 5): listed by ICELLNET v2; Cell adhesion; PMID 10741396

Receptor: ITGAL+ITGB2